Pof1b (MGI:MGI:1916943)
Organism: Mus musculus
Type: Gene Ontology causal activity model

Other statements:
- Pof1b (located in desmosome) [PMID 17123869]